General Apoptosis leads to Increase, Cancer
Key event relationship 2977, AOP-Wiki
Upstream event: General Apoptosis
Downstream event: Increase, Cancer

Taxa (evidence): human (high), mouse (high), rat (high)
Life stages: All life stages (high)
Sex: Unspecific (high)

Part of:
- Reactive Oxygen Species (ROS) formation leads to cancer via inflammation pathway (AOP 505)
- Reactive Oxygen (ROS) formation leads to cancer via Peroxisome proliferation-activated receptor (PPAR) pathway (AOP 513)

Description:
Cancer is a general key event for related diseases each exhibiting uncontrolled proliferation of abnormal cells (for review see Hanahan and Weinberg 2011). A cancer often is initially associated with a specific organ, with malignant tumors developing ability to metastasize, or travel to other areas of the body. Most cancers develop from genetic mutations in normal cells; in this key event relationship we are focusing on disruption of apoptosis and necrosis pathways, leading to cancer. Exposure to chemical stressors, radiation, tobacco smoke, or viruses can increase the likelihood that cancer will develop. Pathways leading to apoptosis, or single cell death, have traditionally been studied as both independent and simultaneous from pathways leading to necrosis, or tissue-wide cell death, with both overlap and distinct mechanisms (Elmore 2007). For the purposes of this key event relationship, we are characterizing cancer due to widespread cell-death.
Cancer cells proliferate due to capabilities summarized by Hanahan and Weinberg (2011):
- Sustained proliferation signaling – by deregulating normal cell signals, cancer cells can sustain chronic proliferation.
- Evading growth suppressors – by evading activities of tumor suppressor genes, cancer cells continue to proliferate.
- Activating invasion and metastasis – by altering shape and attachment to cells in the extracellular matrix, cancer cells gain ability to move to other locations.
- Enabling replicative immortality – by disabling senescence pathways, cancer cells have extended lifespans.
- Inducing angiogenesis – by enabling neovasculature, cancer cells receive nutrients and oxygen and get rid of waste products.
- Resisting cell death – by evading apotosis and necrosis defense pathways, cancer cells avoid elimination.

Evidence collection:
This KER was identified as part of an Environmental Protection Agency effort to represent putative AOPs from peer-reviewed literature which were heretofore unrepresented in the AOP-Wiki. Support for this KER is referenced in publications cited in the originating work of Jeong and Choi (2020).

Biological plausibility:
The biological plausibility linking cancer to avoidance of apoptosis is strong. Apoptosis is a series of related pathways that eliminate abnormal cells. Cancer cells proliferate due to evasion of cellular defenses (apoptosis pathways) and tissue-level defenses (necrosis pathways). Specific modifications to cancer cells that enable proliferation rather than elimination are listed under the Key Event Relationship Description. For review see:
1. Heinlein and Chang (2004): Role of androgen receptor in apoptosis, loss of androgen pathway function resulting in increases in mammalian prostate cancer.
2. Hanahan and Weinberg (2011): Biological capabilities gained by cancer cell to enable proliferation of tumor cells and evasion of normal regulating mechanisms of apoptosis and necrosis pathways in mammals.
3. Pavet et al. (2014): Role of tumor necrosis factor-related apoptosis-inducing ligandin to induce apoptosis in mammalian cells and reduce incidence of cancer.
4. Vihervaara and Sistonen (2014): Role of increased rate of transcription of heat shock factor 1 in mammalian cancer cells enhancing survival and metastasis, as well as evasion of cellular defenses.

Empirical evidence:
References cited by Jeong and Choi (2020) are review articles and gene expression studies. Empirical studies linking apoptosis to cancer were not provided.

Taxonomic applicability:
Life Stage: The life stage applicable to this key event relationship is all life stages.
Sex: This key event relationship applies to both males and females.
Taxonomic: This key event relationship appears to be present broadly, with representative studies focused in mammals (humans, lab mice, lab rats).

References:
Elmore, S. 2007. Apoptosis: A Review of Programmed Cell Death. Toxicologic pathology 35 (4): 495-516.
Hanahan, D. and Weinberg, R.A. 2011. Hallmarks of cancer: the next generation. Cell 144(5): 646-674.
Heinlein, C.A. and Chang, C. 2004. Androgen receptor in prostate cancer. Endocrine Reviews 25: 276-308.
Pavet, V., Shlyakhtina, Y., He, T., Ceschin, D.G., Kohonen, P., Perala, M., Kallioniemi, O., and Gronemeyer, H. 2014. Plasminogen activator urokinase expression reveals TRAIL responsiveness and support fractional survival of cancer cells. Cell Death and Disease 5: e1043.
Vihervaara, A. and Sistonen, L. 2014. HSF1 at a glance. Journal of Cell Scientce 127: 261-266.